A biochemical reaction

## Equation
Propanoyl-CoA + Enzyme N6-(dihydrolipoyl)lysine <=> CoA + Enzyme N6-(S-propyldihydrolipoyl)lysine

## Compounds
- CoA (C00010, C21H36N7O16P3S)
- Propanoyl-CoA (C00100, C24H40N7O17P3S)
- Enzyme N6-(dihydrolipoyl)lysine (C15973, C8H16NOS2R)
- Enzyme N6-(S-propyldihydrolipoyl)lysine (C21018, C11H20NO2S2R)

## Substrate-product pairs
- CoA / Propanoyl-CoA (RC00004)
- Enzyme N6-(dihydrolipoyl)lysine / Enzyme N6-(S-propyldihydrolipoyl)lysine (RC00004)
- Propanoyl-CoA / Enzyme N6-(S-propyldihydrolipoyl)lysine (RC02727)

## Pathways
- Propanoate metabolism (map00640)
- Metabolic pathways (map01100)

This reaction is propanoyl-CoA:enzyme N6-(dihydrolipoyl)lysine S-propanoyltransferase.
KEGG reaction R10998

## Enzymes
- dihydrolipoyllysine-residue (2-methylpropanoyl)transferase (EC 2.3.1.168)

## Orthologs
- 2-oxoisovalerate dehydrogenase E2 component (dihydrolipoyl transacylase) (DBT, bkdB, K09699): human DBT; Arabidopsis BCE2
